malonic acid
Mus musculus, Comparative Toxicogenomics Database, MeSH C030290

Interactions in context:
- LEPR affects the abundance of malonic acid (PMID 20567778)

Effects on cell and tissue processes:
- malonic acid results in decreased aerobic respiration, in Mitochondria, Liver (PMID 26358042)
- malonic acid results in decreased ATP generation from ADP, in Mitochondria, Liver (PMID 26358042)
- [Diquat affects carboxylic acid metabolic process] which results in increased abundance of malonic acid, in Kidney (PMID 36851058)
- malonic acid inhibits the reaction [carboxyatractyloside results in decreased positive regulation of mitochondrial depolarization], in Mitochondria, Liver (PMID 26358042)
- malonic acid promotes the reaction [Adenosine Diphosphate results in increased positive regulation of mitochondrial depolarization], in Mitochondria, Liver (PMID 26358042)
